A KEGG ortholog group

[Pathways]
- FoxO signaling pathway (map04068)
- Primary immunodeficiency (map05340)

[Diseases]
- T-B-Severe combined immunodeficiency (H00092)
- Combined immunodeficiency (H00093)
- Omenn syndrome (H02554)

Name of this ortholog: recombination-activating protein 2
KEGG ortholog K10988
Symbol: RAG2

[Genes in model organisms]
- Homo sapiens (human): RAG2
- Mus musculus (house mouse): Rag2
- Rattus norvegicus (rat): Rag2
- Danio rerio (zebrafish): rag2

[References]
- Oettinger MA et al. RAG-1 and RAG-2, adjacent genes that synergistically activate V(D)J recombination. Science 248:1517-23 (1990) PMID:2360047
- Gellert M. V(D)J recombination: RAG proteins, repair factors, and regulation. Annu Rev Biochem 71:101-32 (2002) doi:10.1146/annurev.biochem.71.090501.150203
